PRE3 (SGD:S000003538)
GO-CAM causal activity model. Organism: Saccharomyces cerevisiae S288C.

Annotated activities:
- PRE3 has endopeptidase activity [mutant phenotype: PMID 9207060]
- PRE3 acts in proteasome-mediated ubiquitin-dependent protein catabolic process [direct assay: PMID 11545745]
- PRE3 acts in proteasomal ubiquitin-independent protein catabolic process [direct assay: PMID 19162040]
Other statements:
- PRE3 (located in proteasome storage granule) [direct assay: PMID 18504300]
- PRE3 (part of proteasome core complex, beta-subunit complex) [direct assay: PMID 9087403]